Reaction: (2E,6E)-farnesyl-diphosphate diphosphate-lyase [(+)-cubenene-forming]
KEGG reaction R09615

Equation:
trans,trans-Farnesyl diphosphate <=> (+)-Cubenene + Diphosphate

Compounds:
  Diphosphate (C00013, H4P2O7)
  trans,trans-Farnesyl diphosphate (C00448, C15H28O7P2)
  (+)-Cubenene (C19741, C15H24)

Substrate-product pairs:
  trans,trans-Farnesyl diphosphate / (+)-Cubenene (RC02782)

Enzymes:
  (+)-cubenene synthase (EC 4.2.3.63)

Cross-references:
  RHEA: 29478
